Reaction: S-Adenosyl-L-methionine + Xanthosine <-> S-Adenosyl-L-homocysteine + 7-Methylxanthosine (SABIO-RK)
Pathways: Biosynthesis of secondary metabolites; Caffeine metabolism; Metabolic pathways
KEGG Reaction: R07917

Coffea arabica: 7-methylxanthosine synthase (EC 2.1.1.158).
  S-Adenosyl-L-methionine + Xanthosine => S-Adenosyl-L-homocysteine + 7-Methylxanthosine; rate law Michaelis-Menten; recombinant; pH 8, 27 °C; concentration(S-Adenosyl-L-methionine) 5e-05 M, Vmax 0.001317 mol s^-1 mol^-1, concentration(Xanthosine) 1e-06 to 0.0005 M, Km(Xanthosine) 7.8e-05 ± 7e-06 M, concentration(unknown compound) 0.2 mg/ml
  S-Adenosyl-L-methionine + Xanthosine => 7-Methylxanthosine + S-Adenosyl-L-homocysteine; rate law Michaelis-Menten; recombinant; pH 8, 27 °C; concentration(Xanthosine) 0.0005 M, Vmax 0.001333 mol s^-1 mol^-1, Km(S-Adenosyl-L-methionine) 1.3e-05 ± 2e-06 M, concentration(S-Adenosyl-L-methionine) 1e-06 to 5e-05 M, concentration(unknown compound) 0.2 mg/ml
Coffea arabica: 7-methylxanthosine synthase (EC 2.1.1.158), XMT1 (Q9AVK0). Source: The first committed step reaction of caffeine biosynthesis: 7-methylxanthosine synthase is closely homologous to caffeine synthases in coffee (Coffea arabica L.) (PMID 12860386).
  Xanthosine + S-Adenosyl-L-methionine => 7-Methylxanthosine + S-Adenosyl-L-homocysteine; rate law Michaelis-Menten; recombinant; pH 8.5, 27 °C; Vmax 1.18e-08 katal g^-1, Km(Xanthosine) 7.37e-05 M, Vmax/Km(Xanthosine) 0.00016 katal M^-1 g^-1, concentration(S-Adenosyl-L-methionine) 5e-05 M